Organism: Homo sapiens
Source: UniProt tissue, tissue

Members (4):
1. ARVCF, DSP, MYZAP, PKP4

Category: Arrector pili muscle